An enzyme

Reaction:
  D-glyceraldehyde + H2O + acceptor = D-glycerate + reduced acceptor

Reactions in KEGG:
  D-Glyceraldehyde + H2O + Acceptor <=> D-Glycerate + Reduced acceptor (R10324)

Substrates:
  D-glyceraldehyde; H2O; acceptor

Products:
  D-glycerate; reduced acceptor

Pathways:
  Pentose phosphate pathway (map00030)
  Metabolic pathways (map01100)
  Microbial metabolism in diverse environments (map01120)

The enzyme described above: glyceraldehyde dehydrogenase (FAD-containing)
EC 1.2.99.8
Class: Oxidoreductases > Acting on the aldehyde or oxo group of donors > With unknown physiological acceptors
Systematic name: D-glyceraldehyde:acceptor oxidoreductase (FAD-containing)
Also called: glyceraldehyde oxidoreductase

Comment:
  The enzyme from the archaeon Sulfolobus acidocaldarius catalyses the oxidation of D-glyceraldehyde in the nonphosphorylative Entner-Doudoroff pathway. With 2,6-dichlorophenolindophenol as artificial electron acceptor, the enzyme shows a broad substrate range, but is most active with D-glyceraldehyde. It is not known which acceptor is utilized in vivo. The iron-sulfur protein contains FAD and molybdopterin guanine dinucleotide.

Orthologs:
  glyceraldehyde dehydrogenase small subunit (cutC, K18022)
  glyceraldehyde dehydrogenase medium subunit (cutB, K18021)
  glyceraldehyde dehydrogenase large subunit (cutA, K18020)

History:
  EC 1.2.99.8 created 2013

References:
  Kardinahl S et al. The strict molybdate-dependence of glucose-degradation by the thermoacidophile Sulfolobus acidocaldarius reveals the first crenarchaeotic molybdenum containing enzyme--an aldehyde oxidoreductase. Eur J Biochem 260:540-8 (1999) PMID:10095793
